Organism: Lactococcus lactis subsp. cremoris (strain MG1363)

Sub-pathway: D-glyceraldehyde 3-phosphate and acetaldehyde from 2-deoxy-alpha-D-ribose 1-phosphate
Step 1 of 2: Phosphopentomutase, gene deoB (llmg_1601), UniProt O32808, EC 5.4.2.7
  2-deoxy-alpha-D-ribose 1-phosphate = 2-deoxy-D-ribose 5-phosphate [RHEA:27658]
  alpha-D-ribose 1-phosphate = D-ribose 5-phosphate [RHEA:18793]
  Cofactors: Mn(2+)
  Location: Cytoplasm
  Evidence for the pathway: by sequence model
Step 2 of 2: Deoxyribose-phosphate aldolase, gene deoC (llmg_1062), UniProt A2RK45, EC 4.1.2.4
  2-deoxy-D-ribose 5-phosphate = D-glyceraldehyde 3-phosphate + acetaldehyde [RHEA:12821]
  Location: Cytoplasm
  Evidence for the pathway: by sequence model

Pathway: 2-deoxy-D-ribose 1-phosphate degradation (carbohydrate degradation) in Lactococcus lactis subsp. cremoris (strain MG1363).
